MNXR105135: Uroporphyrinogen I reductase

Reaction: NADP(+) (MNXM5) + Uroporphyrin I (MNXM741454) = uroporphyrinogen I (MNXM726770) + NADPH (MNXM738702)
Not balanced or not checked.
Compounds:
- NADP(+) (MNXM5; chebi:58349), C21H25N7O17P3, charge -3, SMILES NC(=O)C1=CC=C[N+]([C@@H]2O[C@H](COP(=O)([O-])OP(=O)([O-])OC[C@H]3O[C@@H](N4C=NC5=C4N=CN=C5N)[C@H](OP(=O)([O-])[O-])[C@@H]3O)[C@@H](O)[C@H]2O)=C1
- Uroporphyrin I (MNXM741454; biggM:upp1)
- uroporphyrinogen I (MNXM726770; chebi:62626), C40H36N4O16, charge -8, SMILES O=C([O-])CCC1=C2CC3=C(CC(=O)[O-])C(CCC(=O)[O-])=C(CC4=C(CC(=O)[O-])C(CCC(=O)[O-])=C(CC5=C(CC(=O)[O-])C(CCC(=O)[O-])=C(CC(=C1CC(=O)[O-])N2)N5)N4)N3
- NADPH (MNXM738702; chebi:57783), C21H26N7O17P3, charge -4, SMILES NC(=O)C1=CN([C@@H]2O[C@H](COP(=O)([O-])OP(=O)([O-])OC[C@H]3O[C@@H](N4C=NC5=C4N=CN=C5N)[C@H](OP(=O)([O-])[O-])[C@@H]3O)[C@@H](O)[C@H]2O)C=CC1

The same reaction in each source database:
- BiGG UPP1R (Uroporphyrinogen I reductase): 7 H+ + Nicotinamide adenine dinucleotide phosphate + Uroporphyrin I = Nicotinamide adenine dinucleotide phosphate - reduced + Uroporphyrinogen I
